Diagram picturing two alternative pathways of sorting damaged mitochondrial components into mitochondrial-derived vesicles
Utilizing Extracellular Vesicles for Eliminating ‘Unwanted Molecules’: Harnessing Nature’s Structures in Modern Therapeutic Strategies. Monika Kisielewska, et al. Molecules. 2024 Mar;29(5). PMC10935043, F7

The diagram picturing two alternative pathways of sorting damaged mitochondrial components into mitochondrial-derived vesicles. Either is the MDVs formation initiated by SNX9 that recognizes and binds to the mitochondrial membrane, or the fragments intended for degradation are decomposed in lysosomes, which is regulated by PRKN [102,103,104]

Automatic matches of the figure's words to Homo sapiens gene names (unchecked): SNX9, PINK1, PRKN
